# DCBLD1
Organism: Homo sapiens
Identifier: Q8N8Z6
Protein name: Discoidin, CUB and LCCL domain-containing protein 1

Regulation collected from pathway and interaction resources:
Signalling regulators without a cited paper, each acts on DCBLD1: ABL1 [PhosphoSite]
AR (Androgen receptor) regulates transcription of DCBLD1 [HTRIdb; PMID 20610535]
FOXP3 (Forkhead box protein P3) regulates transcription of DCBLD1 [HTRIdb; PMID 20554955]
Small molecules without a cited paper, each acts on DCBLD1: 60838 [CancerDrugsDB]
Phosphorylation at Ser513 by ABL1 [PhosphoSite]
Phosphorylation at Ser535 by ABL1 [PhosphoSite]
Phosphorylation at Tyr540 by ABL1 [PhosphoSite]
Phosphorylation at Ser556 by ABL1 [PhosphoSite]
Phosphorylation at Tyr578 by ABL1 [PhosphoSite]
Phosphorylation at Tyr589 by ABL1 [PhosphoSite]
Phosphorylation at Tyr600 by ABL1 [PhosphoSite]
Phosphorylation at Tyr621 by ABL1 [PhosphoSite]
Phosphorylation at Tyr652 by ABL1 [PhosphoSite]
Phosphorylation at Ser657 by ABL1 [PhosphoSite]
Phosphorylation at Tyr665 by ABL1 [PhosphoSite]
Phosphorylation at Ser693 by ABL1 [PhosphoSite]
Phosphorylation at Ser695 by ABL1 [PhosphoSite]
Phosphorylation at Tyr696 by ABL1 [PhosphoSite]
Phosphorylation at Ser697 by ABL1 [PhosphoSite]

Intercellular roles and location: cell surface, plasma membrane transmembrane, transmembrane, transmembrane predicted